Pathway: pyridoxine 5'-phosphate biosynthesis
Organism: Xanthomonas campestris pv. campestris (strain ATCC 33913 / DSM 3586 / NCPPB 528 / LMG 568 / P 25)

Class: Cofactor biosynthesis

Sub-pathway: pyridoxine 5'-phosphate from D-erythrose 4-phosphate
Step 3 of 5: Phosphoserine aminotransferase, gene serC (XCC1589), UniProt Q8PA97, EC 2.6.1.52
  O-phospho-L-serine + 2-oxoglutarate = 3-phosphooxypyruvate + L-glutamate [RHEA:14329]
  4-(phosphooxy)-L-threonine + 2-oxoglutarate = (R)-3-hydroxy-2-oxo-4-phosphooxybutanoate + L-glutamate [RHEA:16573]
  Cofactors: pyridoxal 5'-phosphate
  Location: Cytoplasm
  Function: Catalyzes the reversible conversion of 3-phosphohydroxypyruvate to phosphoserine and of 3-hydroxy-2-oxo-4-phosphonooxybutanoate to phosphohydroxythreonine.
  Evidence for the pathway: by sequence model
Step 4 of 5: 4-hydroxythreonine-4-phosphate dehydrogenase, gene pdxA (XCC0792), UniProt Q8PCE2, EC 1.1.1.262
  4-(phosphooxy)-L-threonine + NAD(+) = 3-amino-2-oxopropyl phosphate + CO2 + NADH [RHEA:32275]
  Cofactors: Zn(2+), Mg(2+), Co(2+)
  Location: Cytoplasm
  Evidence for the pathway: by sequence model
Step 5 of 5: Pyridoxine 5'-phosphate synthase, gene pdxJ (XCC0012), UniProt Q8PEG8, EC 2.6.99.2
  3-amino-2-oxopropyl phosphate + 1-deoxy-D-xylulose 5-phosphate = pyridoxine 5'-phosphate + phosphate + 2 H2O + H(+) [RHEA:15265]
  Location: Cytoplasm
  Function: Catalyzes the complicated ring closure reaction between the two acyclic compounds 1-deoxy-D-xylulose-5-phosphate (DXP) and 3-amino-2-oxopropyl phosphate (1-amino-acetone-3-phosphate or AAP) to form pyridoxine 5'-phosphate (PNP) and inorganic phosphate.
  Evidence for the pathway: by sequence model
